A compound

## Properties
* Formula: C28H30N4O6
* Exact mass: 518.2165
* Mol weight: 518.56

## Reactions
* Irinotecan + 2 [Reduced NADPH---hemoprotein reductase] + 2 Oxygen <=> this compound + Glutaral + 2 [Oxidized NADPH---hemoprotein reductase] + 2 H2O (R08257, EC 1.14.14.-)
* this compound + H2O <=> SN-38 + 4-Amino-1-piperidinecarboxylic acid (R08258, EC 3.1.1.1)

## Pathways
* Drug metabolism - other enzymes (map00983)

This compound is NPC.
KEGG compound C16543

## Cross-references
* PubChem: 51090872
* ChEBI: 80552
* J-GLOBAL: J981.210E
